Curated chemical-gene interactions, Comparative Toxicogenomics Database
Organism: organism not stated

Interactions in context:
- CYP3A4 protein results in increased chemical synthesis of the compound (PMID 19146867)

Compound: aflatoxin Q1 (MeSH C033759)
